Ortholog: solute carrier organic anion transporter family, member 1C
KEGG ortholog K08747
Symbol: SLCO1C

Pathways
- Hormone signaling (map04081)
- map04900 (map04900)
- Thyroid hormone signaling pathway (map04919)

Functional classification
- KEGG Orthology (KO) > Brite Hierarchies > Protein families: signaling and cellular processes > Transporters
- Transporters > Solute carrier family (SLC) > SLC21/ASLCO: Organic anion transporter

Genes in model organisms
- Homo sapiens (human): SLCO1C1
- Mus musculus (house mouse): Slco1c1
- Rattus norvegicus (rat): Slco1c1
- Danio rerio (zebrafish): slco1f3, slco1f2, slco1e1, LOC100334356, LOC100536648, slco1d1, slco1f1, slco1c1, slco1f4

Cross-references
- TC: 2.A.60.1.10 2.A.60.1.13 2.A.60.1.15

References
- Hagenbuch B and Meier PJ. Organic anion transporting polypeptides of the OATP/ SLC21 family: phylogenetic classification as OATP/ SLCO superfamily, new nomenclature and molecular/functional properties. Pflugers Arch 447:653-65 (2004) doi:10.1007/s00424-003-1168-y
